Pathway figure: Condensed overview of the central metabolism in L
Paper: A metabolic reconstruction of Lactobacillus reuteri JCM 1112 and analysis of its potential as a cell factory. Thordis Kristjansdottir, et al. Microb Cell Fact. 2019;18:186. PMC6821008, F1

Caption: Condensed overview of the central metabolism in L. reuteri. Dotted purple arrows indicate pathways for which genes or homologs are present but likely not active in L. reuteri JCM 1112. Dotted black arrows indicate multiple enzymatic steps. Yellow background circle indicates microcompartment; blue background indicates the EMP pathway; grey background indicates the phosphoketolase pathway. FK: fructokinase/glucokinase; PGI: glucose-6-phosphate isomerase; PFK: phosphofructokinase; FBA: fructose-bis-phosphate aldolase; TPI: triosephosphate isomerase; PGM: phosphoglucomutase; RPE + PK: ribulose epimerase + phosphoketolase; GDH: glycerol dehydratase I; PTA: phosphotransacetylase; ACK: acetate kinase; ADHE: bifunctional aldehyde-alcohol dehydrogenase; PYK: pyruvate kinase; LDH: lactate dehydrogenase(Adapted from [])
